Automatic matches of the figure's words to Mus musculus gene names (unchecked): Cdk6, Cdk4, dp

Caption: The roles of p16INK4a/RB-pathway in senescence cell cycle arrest. In proliferating cells, the effects of mitogenic signals in ROS production are counterbalanced by E2F/DP activity. However, when E2F/DP activity is shut down by fully activated pRb, mitogenic signaling, in turn, increases the level of ROS and elicits a positive feedback activation of ROS/PKC-δ signaling pathway. Elevated levels of p16INK4a therefore establish an autonomous activation of ROS/PKC-δ signaling, leading to an irrevocable block to cytokinesis in human senescent cells.
Paper: Irreversibility of cellular senescence: dual roles of p16INK4a/Rb-pathway in cell cycle control. Akiko Takahashi, et al. Cell Div. 2007;2:10-10. PMC1838411, F1
Pathway figure: Roles of p16INK4a/RB-pathway in senescence cell cycle arrest
